Secondary genotoxicity leads to Increased, DNA damage and mutation
Key event relationship 2661, AOP-Wiki
Upstream event: Secondary genotoxicity
Downstream event: Increased, DNA damage and mutation

Part of:
- Interaction with lung resident cell membrane components leads to lung cancer (AOP 451)